Reaction: Dehydrodolichol, human uterine homolog + 10 phosphate = ditrans,polycis-pentaprenyl diphosphate + 10 H2O
Not balanced or not checked.
Compounds:
- Dehydrodolichol, human uterine homolog (MNXM11319; biggM:dedol_U)
- phosphate (MNXM9; chebi:43474), HO4P, charge -2, SMILES [H]OP(=O)([O-])[O-]
- ditrans,polycis-pentaprenyl diphosphate (MNXM7283; chebi:81086), C25H44O7P2, charge 0, SMILES CC(C)=CCC/C(C)=C/CC/C(C)=C/CC/C(C)=C\CC/C(C)=C\COP(=O)(O)OP(=O)(O)O
- H2O (WATER; mnx:WATER), H2O, charge 0, SMILES [H]O[H]

The same reaction in each source database:
- BiGG: Phosphate + 0.1 Dehydrodolichol, human uterine homolog = H2O H2O + 0.1 Dehydrodolichol phosphate, human uterine homolog

Names: Dehydrodolichol phosphate phosphatase (uterus)

Source identifiers: BiGG DEDOLP2_U
MetaNetX MNXR142729
